Pathway figure: Depiction of the “Reelin signalling in neurons” pathway generated by Ingenuity
Paper: Meta-Analysis of Kindling-Induced Gene Expression Changes in the Rat Hippocampus. Sanja Rogic, et al. Front Neurosci. 2009;3:53. PMC2858611, F3
Text mining of the figure suggests these Homo sapiens genes: APOE, VLDLR, ITGB1, APP, MAPK8IP1, APBB1, CRKL, HCK, DAB1, FYN, LYZ, GSK3B, AKT1, MAPT, ARHGEF9

Caption: Depiction of the “Reelin signalling in neurons” pathway generated by Ingenuity. The genes and complexes (double lines) highlighted in grey are form 24-h gene set and the genes outlined in orange are also in the reference set. The genes from the 24-h list that are components of complexes are highlighted in blue.
